SBML model, repository LindaKhodja/H5N1_MetabolicAnalysis: Influenza Infection (part 3 of 4)

Organism: Homo sapiens
Publication: PMID 0
Annotated as: Reactome R-HSA-168255, GO:0019058

For centuries influenza epidemics have plagued man; with influenza probably being the disease described by Hippocrates in 412 BC. Today it remains a major cause of morbidity and mortality worldwide with large segments of the human population affected every year. Many animal species can be infected by influenza viruses, often with catastrophic consequences. An influenza pandemic is a continuing global level threat. The 1918 influenza pandemic is a modern example of how devastating such an event could be with an estimated 50 million deaths worldwide. Influenza viruses belong to the family of Orthomyxoviridae; viruses with segmented RNA genomes that are negative sense and single-stranded (Baltimore 1971). Influenza virus strains are named according to their type (A, B, or C), the species from which the virus was isolated (omitted if human), location of isolate, the number of the isolate, the year of isolation, and in the case of influenza A viruses, the hemagglutinin (H) and neuraminidase (N) subtype. For example, the virus of H5N1 subtype isolated from chickens in Hong Kong in 1997 is: influenza A/chicken/Hong Kong/220/97(H5N1) virus. Currently 16 different hemagglutinin (H1 to H16) subtypes and 9 different neuraminidase (N1 to N9) subtypes are known for influenza A viruses. Most human disease is due to influenza viruses of the A type. The events of influenza infection have been annotated in Reactome primarily use protein and genome references to the Influenza A virus A/Puerto Rico/8/1934 H1N1 strain. The influenza virus particle initially associates with a human host cell by binding to sialic acid receptors on the host cell surface. Sialic acids are found on many vertebrate cells and numerous viruses make use of this ubiquitous receptor. The bound virus is endocytosed by one of four distinct mechanisms. Once endocytosed the low endosomal pH sets in motion a number of steps that lead to viral membrane fusion mediated by the viral hemagglutinin (HA) protein, and the eventual release of the uncoated viral ribonucleoprotein complex into the cytosol of the host cell. The ribonucleoprotein complex is transported through the nuclear pore into the nucleus. Once in the nucleus, the incoming negative-sense viral RNA (vRNA) is transcribed into messenger RNA (mRNA) by a primer-dependent mechanism. Replication occurs via a two step process. A full-length complementary RNA (cRNA), a positive-sense copy of the vRNA, is first made and this in turn is used as a template to produce more vRNA. The viral proteins are expressed and processed and eventually assemble with vRNAs at what will become the budding sites on the host cell membrane. The viral protein and ribonucleoprotein complexes are assembled into complete viral particles and bud from the host cell, enveloped in the host cell's membrane. Infection of a human host cell with influenza virus triggers an array of defensive host processes. This coevolution has driven the development of host processes that interfere with viral replication, notably the production of type I interferon. At the some time the virus counters these responses with the viral NS1 protein playing a central role in the viral response to the host cells defense.

- Cleaved HA Influenza A Viral Particle [extracellular region]: symbol species_169239; Reactome R-FLU-169239; UniProt P06821 M; UniProt P03468 NA; UniProt P03433 PA; UniProt P03466 NP; UniProt P03452 HA; UniProt P03508 NS; UniProt P03431 PB1. Derived from a Reactome Complex. Here is Reactomes nested structure for this complex: (AF389116, 240xP06821, AF389115, AF389122, 400xP03468, AF389121, AF389120, AF389118, 45xP03433, 1000xP03466, 3000xP03452, 165xP03508, AF389117, AF389119, 45xP03431, 3000xP03485, 45xP03428). Reactome uses a nested structure for complexes, which cannot be fully represented in SBML Level 3 Version 1 core
- Nuclear Pore Complex (NPC) [nuclear envelope]: symbol species_157689; Reactome R-HSA-157689; UniProt Q8NFH3 NUP43; UniProt Q9UKX7 NUP50; UniProt Q8WUM0 NUP133; UniProt Q92621 NUP205; UniProt Q9NRG9 AAAS; UniProt P12270 TPR; UniProt P37198 NUP62. Derived from a Reactome Complex. Here is Reactomes nested structure for this complex: (32xQ8NFH3, 32xQ9UKX7, 32xQ8WUM0, 32xQ92621, 8xQ9NRG9, 16xP12270, 32xP37198, 16xQ96EE3, 32xQ9BTX1, 32xQ12769, 32xQ9BW27, 32xQ8NFH5, 32xO75694, 32xP57740, 8xP52948, 48xP78406, 32xP52948, 16xQ5SRE5, 16xQ96HA1, 16xQ8TEM1, 16xA8CG34, 32xQ9BVL2, 32xQ8NFH4, 16xO15504, 8xP49790, 32xQ7Z3B4, 8xP35658, 32xP55735, 32xQ99567, 8xP49792, 32xQ9BVL2, 8xP52948, 32xQ8N1F7, 32xQ96EE3). Reactome uses a nested structure for complexes, which cannot be fully represented in SBML Level 3 Version 1 core
- NS1 Homodimer:PKR Complex [cytosol]: symbol species_169142; Reactome R-HSA-169142; UniProt P19525 EIF2AK2; UniProt P03496 NS. Derived from a Reactome Complex. Here is Reactomes nested structure for this complex: (P19525, 2xP03496). Reactome uses a nested structure for complexes, which cannot be fully represented in SBML Level 3 Version 1 core
- H+ [endosome lumen]: symbol species_74722; CHEBI:15378; Reactome R-ALL-74722. Derived from a Reactome SimpleEntity. This is a small compound
- Segment 6 RNP [cytosol]: symbol species_195943; Reactome R-FLU-195943; UniProt P03508 NS; UniProt P03431 PB1; UniProt P03433 PA; UniProt P03485 M; UniProt P03466 NP; UniProt P03428 PB2. Derived from a Reactome Complex. Here is Reactomes nested structure for this complex: (P03508, P03431, AF389120, P03433, P03485, 3xP03466, P03428). Reactome uses a nested structure for complexes, which cannot be fully represented in SBML Level 3 Version 1 core
- PB1 [cytosol]: symbol species_195940; UniProt P03431 PB1; Reactome R-FLU-195940. Derived from a Reactome EntityWithAccessionedSequence. This is a protein

Reactions
1. Elongation, Polyadenylation and Termination: NTP [nucleoplasm] + Initiated vRNA Transcription Complex [nucleoplasm] => Viral Polymerase [nucleoplasm] + viral mRNA [nucleoplasm] + vRNA (Genomic):NP Complex [nucleoplasm]
   catalyst: Viral Polymerase [nucleoplasm]
   Reactome R-HSA-168301, GO:0019083, GO:0003968, EC 2.7.7.48, DOID:8469, PMID 7241649, PMID 2033659, PMID 10233995, PMID 9733864, PMID 833924, PMID 6616622
   Catalyzed by the RNA polymerase activity of the viral PB1 subunit, an mRNA complementary to the bound vRNA is synthesized (Plotch, 1977). PA and PB2 move down the growing mRNA in complex with PB1, with PB2 possibly dissociating from the cap (Braam, 1983). However, the 5’ end of the vRNA may remain bound during elongation as the template is threaded through in a 3’ to 5’ direction until a polyadenylation signal is encountered (Poon, 1998; Zheng, 1999). A poly-uridine sequence motif, consisting in most cases of 5-7 U residues, abuts the "panhandle" duplex structure in the vRNA; this sequence is approximately 16 nucleotides from the 5' end of this RNA duplex structure within the vRNA promoter. Encountering this signal, the viral RNA polymerase stutters, leading to the synthesis of a poly-A ta
2. Neuraminidase (NA) synthesis: (nothing) => NA [endoplasmic reticulum membrane]
   Reactome R-HSA-195734, DOID:8469, PMID 8460475
   The integral membrane protein NA is synthesized on membrane-bound ribosomes and subsequently transported across the ER where it is folded and glycosylated. Subsequently NA is assembled into a tetramer.
3. Assembly of NA tetramers: 4 Glycosylated NA [endoplasmic reticulum membrane] => Glycosylated NA Tetramer [endoplasmic reticulum membrane]
   Reactome R-HSA-169847, DOID:8469, PMID 7541844, PMID 9400974
   Tetramerisation of the NA occurs in the ER following an initial dimerisation step. Tetramerisation is believed to be dependant on glycosylation of the NA molecules
4. Recognition of the Nuclear Localization Signal (NLS) by a Karyopherin Alpha Family Protein: Ribonucleoprotein (RNP) Complex [cytosol] + KPNA1 [cytosol] => RNP Complex:Karyopherin alpha [cytosol]
   Reactome R-HSA-168297, GO:0075733, DOID:8469, PMID 7559393, PMID 15702989
   The eight influenza virus genome segments never exist as naked RNA but are associated with four viral proteins to form viral ribonucleoprotein complexes (vRNPs). The major viral protein in the RNP complex is the nucleocapsid protein (NP), which coats the RNA. The remaining proteins PB1, PB2 and PA bind to the partially complementary ends of the viral RNA, creating the distinctive panhandle structure. The influenza viral NP behaves like a nuclear localization sequence (NLS) containing protein. The RNP docks at the nuclear envelope only in the presence of the heterodimeric karyopherin alpha and beta complex. Here karyopherin alpha recognizes the RNP.
5. Binding of NS1 to cleavage and host polyadenylation specificity factor (CPSF): CPSF4 [nucleoplasm] + NS1 Homodimer [nucleoplasm] => CPSF:NS1 Complex [nucleoplasm]
   Reactome R-HSA-168859, GO:0039524, DOID:8469, PMID 11421366, PMID 9651582, PMID 12667806, PMID 9986787
   Influenza virus's non-structural protein (NS1) binds to the host cell's cleavage and host polyadenylation specificity factor (CPSF), inhibiting the ability of CPSF to bind to pre-mRNAs and thus preventing efficient 3' end processing and export of host cell mRNAs out of the nucleus.
6. Release of the RNP into the host cell nucleus: RNP:Karyopherin alpha:Karyopherin beta complex [nucleoplasm] => KPNA1 [nucleoplasm] + KPNB1 [nucleoplasm] + Ribonucleoprotein (RNP) Complex [nucleoplasm]
   Reactome R-HSA-168310, GO:0075733, DOID:8469, PMID 7559393
   Once the viral RNP and heterodimeric karyopherin complex has been transported into the nucleus the RNP dissasociates from the heterodimeric karyopherins.
7. Release of NS1 homodimer: NS1 homodimer:Importin [nucleoplasm] => Importin [nucleoplasm] + NS1 Homodimer [nucleoplasm]
   Reactome R-HSA-6791035, DOID:8469, PMID 10205180, PMID 10846107, PMID 8313914, PMID 9651582
   Once the NS1 homodimer is imported into the nucleus, the importin complex releases the NS1 homodimer.
8. Glycosylation of NA: NA [endoplasmic reticulum membrane] => Glycosylated NA [endoplasmic reticulum membrane]
   Reactome R-HSA-169919, DOID:8469, PMID 9400974, PMID 15331729, PMID 6700587, PMID 7541844
   Glycosylation of NA occurs within the endoplasmic reticulum and is believed to be neccessary for proper tetramerization of the NA dimers. Sugar residues become attached to four of the five potential glycosylation sites in the head of N1 neuraminidase (Hausman et al., 1997).
9. Viral Protein Synthesis: viral mRNA [cytosol] + Aminoacyl-tRNA [cytosol] => Viral Proteins [endoplasmic reticulum membrane] [endoplasmic reticulum membrane] (species_192631) + Viral Proteins [endoplasmic reticulum membrane] [endoplasmic reticulum membrane] (species_2168084)
   catalyst: 80S ribosome [cytosol]
   stimulators: GRSF1 [cytosol], NS1 [cytosol], DNAJC3 [cytosol]
   Reactome R-HSA-192841, GO:0003746, DOID:8469, PMID 16630668, PMID 17166899, PMID 2760014, PMID 7365471
   Spliced and unspliced viral mRNA exported into the cytoplasm are translated by the host cell ribosomal translation machinery (reviewed in Kash, 2006). At least ten viral proteins are synthesized: HA, NA, PB1, PB2, PA, NP, NS1, NEP/NS2 (from spliced NS mRNA), M1, and M2 (from spliced M mRNA). The abundance of each of these proteins is thought to be controlled by differential mRNA abundances and stability (Tekamp, 1980; Hatada, 1989). As the localization of the nascent polypeptides is different between viral proteins with transmembrane domains (HA, NA and M2, which translocate to the ER and are transported through the Golgi to the plasma membrane) and soluble viral proteins (such as NP, the polymerase subunits, and NS1), mechanisms linking the translation of particular viral mRNA with subseq
10. Synthesis of PB1-F2: PB1 mRNA [cytosol] + Aminoacyl-tRNA [cytosol] => PB1-F2 [cytosol]
   catalyst: 80S ribosome [cytosol]
   Reactome R-HSA-192704, GO:0003746, DOID:8469, PMID 11726970, PMID 12805420, PMID 16201016, PMID 17052982
   For most influenza A strains (such as PR8), the PB1 mRNA segment produces a second protein, PB1-F2, from the +1 open reading frame (Chen, 2001). PB1-F2 is a pro-apoptotic, mitochondria-localized protein (Chen, 2001; Gibbs, 2003) that oligomerizes (Bruns, 2007) and sensitizes cells to death in concert with the mitochondrial ANT3 and VDAC proteins (Zamarin, 2005).
11. Association of NP into rafts: Lipid Raft [Golgi membrane] + NP [Golgi membrane] => NP:Lipid Raft [Golgi membrane]
   Reactome R-HSA-168882, GO:0019068, DOID:8469, PMID 15522099, PMID 9060654, PMID 12359424
   There is evidence that NP alone is intrinsically targeted to the apical plasma membrane and associates with lipid rafts in a cholesterol-dependent manner, which suggests that RNPs could reach the assembly site independently of the other viral components.
12. Priming and Initiation of Transcription: vRNA Transcription Complex [nucleoplasm] => Mature intronless transcript derived mRNA with m7G cap removed [nucleoplasm] + Initiated vRNA Transcription Complex [nucleoplasm]
   catalyst: Viral Polymerase [nucleoplasm]
   Reactome R-HSA-168280, GO:0019083, GO:0003968, EC 2.7.7.48, DOID:8469, PMID 6261960, PMID 6269803, PMID 8107213, PMID 11296240, PMID 8955065, PMID 7301581
   The host cell mRNA bound to viral RNA polymerase PB2 subunit is cleaved by the viral RNA polymerase PB1 subunit's endonuclease activity, and the capped 5' end plus 10-13 nucleotides of the host mRNA remains bound to the polymerase complex (Plotch, 1981; Krug, 1981; Hagen, 1994; Cianci, 1995, Li, 1998; Li, 2001). Viral mRNA may be protected against cap-snatching by the polymerase complex itself, which tightly binds capped viral mRNA (Shih, 1996). A guanine residue, complementary to a cytosine in the vRNA, is added to the host-derived cap, catalyzed by the RNA polymerase activity of the PB1 viral RNA polymerase subunit (Beaton, 1981; Toyoda, 1986).
13. Assembly of an Active Transcription Complex: Mature intronless transcript derived mRNA [nucleoplasm] + Viral Polymerase [nucleoplasm] + vRNA (Genomic):NP Complex [nucleoplasm] => vRNA Transcription Complex [nucleoplasm]
   stimulators: NP [nucleoplasm], RNA Polymerase II (phosphorylated):TFIIF:capped pre-mRNA [nucleoplasm]
   Reactome R-HSA-168326, GO:0019083, DOID:8469, PMID 7769657, PMID 6261960, PMID 9755184, PMID 12072510, PMID 10526235, PMID 283399
   The 5' end of the vRNA associates with a binding site on the PB1 subunit of the viral RNA polymerase, distinct from the 3' vRNA binding site, which is subsequenty bound forming a loop. These binding events set off allosteric conformational changes in the trimeric polymerase complex that induce PB2 binding of the methylated cap on a host pre-mRNA (Plotch, 1981; Cianci, 1995; Li, 1998; Brownlee, 2002; Kolpashchikov, 2004). PB2 amino acids 242-282 and 538-577 are involved in cap binding (Honda, 1999). Direct or indirect interaction with active, transcribing host RNA polymerase II is thought to supply host mRNA for the caps (Bouloy, 1978; Engelhardt, 2005).
14. Initiation of cRNA Synthesis: NTP [nucleoplasm] + Viral Polymerase [nucleoplasm] + vRNA (Genomic):NP Complex [nucleoplasm] => Initiated vRNA-cRNA Complex [nucleoplasm]
   catalyst: Viral Polymerase [nucleoplasm]
   stimulator: NP [nucleoplasm]
   Reactome R-HSA-192832, GO:0003968, EC 2.7.7.48, DOID:8469, PMID 16474140, PMID 15163719, PMID 8189550, PMID 12072510, PMID 8642663, PMID 12771209
   Viral vRNA, complexed with NP protein, is bound by the trimeric viral polymerase complex in a stable secondary structure-dependent manner, referred to as a panhandle, fork or cork-screw (Fodor, 1994; Brownlee, 2002; Park, 2003; Crow, 2004). This RNA structure is made of both the 5’ and 3' ends of the vRNA. The polymerase is thought to first bind the 5' end of the vRNA and then the 3' end. Synthesis of cRNA initiates without a host cell methylated RNA cap as a primer (Beaton, 1986; Galarza, 1996; Deng, 2006; Engehardt, 2006).
15. RNP association: Segment 2 RNP [cytosol] + Segment 1 RNP [cytosol] + Segment 7 RNP [cytosol] + Segment 3 RNP [cytosol] + Segment 8 RNP [cytosol] + Segment 6 RNP [cytosol] + Segment 4 RNP [cytosol] + Segment 5 RNP [cytosol] => RNP pre-assembly complex [cytosol]
   Reactome R-HSA-168895, GO:0019072, DOID:8469, PMID 1833874, PMID 13174769
   The random incorporation model as its name suggests proposes that there is no selection at all on which vRNPs are packaged. It is assumed that each vRNP has equal probability of being packaged, and that if enough vRNPS are packaged a particular percentage of budding virions will receive at least one copy of each genome segment. This model is supported by evidence that infectious virions may possess more than eight vRNPs assuring the presence of a full complement of eight vRNPs in a significant percentage of virus particles. Mathematical analysis of packaging suggested that twelve RNA segments would need to be packaged in order to obtain approximately 10% of virus particles that are fully infectious (Enami, 1991), a number that is compatible with experimental data (Donald, 1954). Due to the
16. Export of Spliced Viral mRNA: NS2 mRNA [nucleoplasm] + M2 mRNA [nucleoplasm] => M2 mRNA [cytosol] + NS2 mRNA [cytosol]
   catalyst: Nuclear Pore Complex (NPC) [nuclear envelope]
   Reactome R-HSA-192925, GO:0017056, DOID:8469, PMID 10920397, PMID 1531330, PMID 7958859, PMID 8313914, PMID 11421366, PMID 9651582
   In the cases of spliced, polyadenylated mRNA transcribed from M (segment 7) and NS (segment 8) vRNA templates (producing the spliced mRNA for M2 and NS2/NEP, respectively), export may be coupled to aspects of the cellular splicing and export mechanisms (Chen, 2000; Alonso-Caplan et al, 1992; Amorim, 2006). Simultaneously, the export of cellular mRNA appear to be inhibited by the viral NS1 protein, which binds to the cellular cleavage and polyadenylation specificity factor (CPSF), preventing polyadenylation and completion of pre-mRNA processing (Nemerof et al., 1998; Fortes, 1994; Lu, 1994; Li, 2001).
17. cRNA Extension: NTP [nucleoplasm] + 24 NP [nucleoplasm] + Initiated vRNA-cRNA Complex [nucleoplasm] => Viral Polymerase [nucleoplasm] + cRNP [nucleoplasm] + vRNA (Genomic):NP Complex [nucleoplasm]
   catalyst: Viral Polymerase [nucleoplasm]
   Reactome R-HSA-192624, GO:0003968, EC 2.7.7.48, DOID:8469, PMID 15308750, PMID 17166911, PMID 8709268
   Virion vRNP is capable of synthesizing cRNA immediately following entry into the cell nucleus (Vreede, 2006). The PB1 subunit principally catalyzes extension (Nakagawa, 1996). However, cRNA does not accumulate until later in the infection process, possiby requiring NP and the trimeric polymerase for stabilization (Vreede, 2004). The vRNA template is released.
18. Viral Polymerase Assembly: PA [nucleoplasm] + PB2 [nucleoplasm] + PB1 [nucleoplasm] => Viral Polymerase [nucleoplasm]
   stimulators: IPO5 [nucleoplasm], HSP90AA1 [cytosol]
   Reactome R-HSA-192830, DOID:8469, PMID 8948635, PMID 11483758, PMID 3783823, PMID 3023071, PMID 17081640, PMID 17121807
   The mature ternary influenza viral polymerase complex consists of PB1, PB2, and PA. The N-terminus of PB1 (residues 1-48) interacts with PB2, and amino acids 506-659 in PB1 interact with the PA subunit (Gonzalez, 1996; Perez, 2001). Although monomeric PB1, PB2 and PA, as well as PB1-PB2 and PB1-PA dimers are likely to exist in infected cells, it is believed that most of the polymerase proteins are assembled into the trimeric PB1-PB2-PA complex (Detjen, 1987). Newly synthesized subunits of the polymerase are imported into the nucleus through nuclear localization signals (NLS), which interact with cellular importin family proteins (Jones, 1986; Buolo, 2006). Importin beta-3 (Ran binding protein 5) facilitates nuclear import of PB1 and a PB1-PA dimer (Deng, 2006); coexpression of PA with PB1
19. M2 protein synthesis: (nothing) => M2 [endoplasmic reticulum membrane]
   Reactome R-HSA-195733, DOID:8469, PMID 8460475
   The integral membrane protein M2 is synthesized on membrane-bound ribosomes and subsequently transported across the ER, where it is folded and assembled into a tetramer.
20. Assembly of M2 tetramers: 4 M2 [endoplasmic reticulum membrane] => M2 Tetramer [endoplasmic reticulum membrane]
   Reactome R-HSA-188544, DOID:8469, PMID 11087364, PMID 10508393
   The M2 from influenza A virus is a 97-residue protein with a single transmembrane helix that associates to form a tetramer in the endoplasmic reticulum (Salom et al, 2000). A 15-20-residue segment C-terminal to the membrane-spanning region has been postulated to aid in the stabilization of the tetrameric assembly (Kochendoerfer et al 1999).
21. Hemagglutinin (HA) protein synthesis: (nothing) => HA [endoplasmic reticulum membrane]
   Reactome R-HSA-168884, GO:0019060, DOID:8469, PMID 8460475
   The integral membrane protein HA is synthesized on membrane-bound ribosomes and subsequently transported across the endoplasmic reticulum, where it is folded, glycosylated, and assembled into a trimer.
22. vRNP Export through the nuclear pore: RAN:GTP [nucleoplasm] + vRNP Export Complex [nucleoplasm] => vRNP:M1:NEP:NP [cytosol] + Pi [cytosol] + Crm1:Ran GTPase:GDP [cytosol]
   stimulator: Nuclear Pore Complex (NPC) [nuclear envelope]
   Reactome R-HSA-168880, GO:0075733, DOID:8469, PMID 11231581, PMID 11289803, PMID 11451485, PMID 8113738, PMID 17081640, PMID 9837918
   Viral RNP, bound by M1 and NEP/NS2 interacting with CRM1, are shuttled through the nuclear pore into the cytoplasm (Martin, 1991; O'Neill, 1998; Buolo, 2006). This mechanism may resemble export of HIV-1 ribonucleoprotein, where the HIV-1 Rev export protein interacts with CRM1 (Askjaer, 1998). A number of cofactors are implicated in CRM1-mediated export, including the small GTPase Ran, Ran-binding proteins 1 and 3, and a guanine nucleotide exchange factor (Nilsson, 2001; Nemergut, 2002; Petosa, 2004). Ternary CRM1-cofactor-cargo complexes likely interact transiently with nuclear pore proteins (nucleoporins) as they traverse the pore (reviewed in Suntharalingam, 2003). RanGTP is hydrolyzed to RanGDP in the cytoplasm, an activity that can be stimulated by NEP/NS2 (Akarsu, 2003). Influenza inf
23. Binding of M1 to vRNP: 8 M1 [nucleoplasm] + vRNP destined for Export [nucleoplasm] => vRNP:M1 for Export [nucleoplasm]
   inhibitor: HSPA1A [nucleoplasm]
   Reactome R-HSA-192746, DOID:8469, PMID 11222100, PMID 10644350, PMID 14722281, PMID 12490406, PMID 10438836, PMID 11531417
   M1 protein binds to viral RNP through its C-terminal domain (Baudin, 2001). The influenza M1 protein accumulates in the infected cell nucleus through a nuclear localization signal (NLS) RKLKR (residues 101-105) in its N-terminus (Ye, 1999). A host cell protein, HSP70, is thought to inhibit M1 binding at nonpermissive temperatures (Hirayama et al., 2004).
24. vRNA Extension: NTP [nucleoplasm] + 24 NP [nucleoplasm] + Initiated cRNA-vRNA Complex [nucleoplasm] => Influenza cRNA (complete) [nucleoplasm] + Viral Polymerase [nucleoplasm] + cRNP [nucleoplasm] + vRNA (Genomic):NP Complex [nucleoplasm]
   catalyst: Viral Polymerase [nucleoplasm]
   Reactome R-HSA-192851, GO:0003968, EC 2.7.7.48, DOID:8469, PMID 11252672, PMID 15298169, PMID 3243763, PMID 8709268
   vRNA is synthesized from the complementary cRNA strand by the trimeric polymerase complex, and bound by free NP protein (Honda, 1988; Mikulasova, 2000; Neumann, 2004). The PB1 subunit, with PA, catalyzes extension (Nakagawa, 1996). The cRNA is released.
25. Fusion of vesicle containing the HA trimer, NA tetramer and M2 tetramer to the Golgi apparatus: Glycosylated NA Tetramer [endocytic vesicle membrane] + Glycosylated and folded HA trimer [endocytic vesicle membrane] + M2 Tetramer [endocytic vesicle membrane] => Glycosylated NA Tetramer [Golgi membrane] + M2 Tetramer [Golgi membrane] + Glycosylated and folded HA trimer [Golgi membrane]
   Reactome R-HSA-168871, GO:0019060, DOID:8469, PMID 0
   Once the tranport vesicle arrives at the golgi apparatus, it docks and dumps its contents into the golgi lumen.
26. PB1-F2 binds to the mitochondrial adenine nucleotide translocator 3 ANT3, inducing apoptosis: PB1-F2 [mitochondrial intermembrane space] + SLC25A6 [mitochondrial inner membrane] => PB1-F2: ANT 3 Complex [mitochondrial inner membrane]
   Reactome R-HSA-168878, GO:0006925, DOID:8469, PMID 15163724, PMID 11726970
   Influenza A virus induces apoptosis in a variety of ways including binding of viral PB1-F2 to host mitochondrial adenine nucleotide translocator 3 (ANT3).
27. NP binds vRNA: vRNA (genomic) [nucleoplasm] + 24 NP [nucleoplasm] => vRNA (Genomic):NP Complex [nucleoplasm]
   Reactome R-HSA-192912, DOID:8469, PMID 17151603, PMID 9371635, PMID 9032315, PMID 17081640, PMID 15702989, PMID 17050598
   Viral genomic RNA (vRNA) and complementary RNA (cRNA) are likely bound by the influenza nucleoprotein (NP) immediately upon synthesis. Although two nuclear localization signals have been mapped in the NP, an unconventional N-terminal NLS and a bipartite NLS within amino acids 198-216 (Wang, 1997; Neumann, 1997; Ozawa, 2007), the crystal structure of the NP suggests that only the unconventional NLS is exposed and can be used as a functional NLS (Ye, 2006). This unconvenetional NLS interacts with importins alpha-1 and -2 (Cros et al., 2005; Wang et al., 1997; Buolo et al., 2006). The three-dimensional structure of NP has revealed that NP molecules associate as a trimer, interacting through beta-sheets b5, b6, and b7 in the C-terminal domain of the protein; the viral RNA likely wraps around t
28. Trimerization of HA: 3 Glycosylated and folded HA [endoplasmic reticulum membrane] => Glycosylated and folded HA trimer [endoplasmic reticulum membrane]
   Reactome R-HSA-168875, GO:0019082, DOID:8469, PMID 7729412, PMID 8460475, PMID 3757030, PMID 2450677, PMID 2645296, PMID 3359486
   Trimerisation of the fully folded and fully oxidised HA monomer is thought to occur in the endoplasmic reticulum and ERGIC compartment, following dissociation of HA from calnexin. Trimerisation is generally thought to be the final step in HA maturation occurring in the endoplasmic reticulum before transport to the Golgi apparatus, although Yewdell et al (1988) provide data suggesing that trimerisation may occur within the Golgi.
29. Translocation of Influenza A virus nonstructural protein 1 (NS1A) into the nucleus: Importin [cytosol] + NS1 dimer [cytosol] => NS1 homodimer:Importin [nucleoplasm]
   catalyst: Nuclear Pore Complex (NPC) [nuclear envelope]
   inhibitor: ISGylated NS1 [cytosol]
   Reactome R-HSA-1176059, GO:0075733, GO:0017056, DOID:8469, PMID 7559393, PMID 15702989, PMID 17376915
   Influenza A virus nonstructural protein 1 (NS1A) is a multifunctional protein that exists as a dimer and is involved in the inhibition of host cell antiviral pre-mRNA processing and counteracts host cell antiviral responses. Unlike most other RNA viruses, influenza viruses replicate in the nucleus of the host cells. NS1A protein carries two nuclear localization signal (NLS) elements and these sequence elements are recognized by importin-alpha/beta. In the cytoplasm NS1A binds to importin-alpha/beta and these protein complexes are then translocated into the nucleus through the nuclear pore complex (NPC). Note:Reactions directly involving interactions of human host proteins with foreign ones are highlighted in red.